carotene epsilon-hydroxylase
Rhea reaction RHEA:57352

Enzyme classification: EC 1.14.14.158, carotene epsilon-hydroxylase
Equation: zeinoxanthin + reduced [NADPH--hemoprotein reductase] + O2 = lutein + oxidized [NADPH--hemoprotein reductase] + H2O + H(+)
Left side:
- zeinoxanthin: CHEBI:65244; formula C40H56O, charge 0; SMILES CC1=CCCC(C)(C)[C@H]1/C=C/C(C)=C/C=C/C(C)=C/C=C/C=C(C)/C=C/C=C(C)/C=C/C1=C(C)C[C@@H](O)CC1(C)C
- reduced [NADPH--hemoprotein reductase]: GENERIC:11964; reactive part FMNH2 (CHEBI:57618)
- O2 [dioxygen]: CHEBI:15379; formula O2, charge 0; SMILES O=O
Right side:
- lutein: CHEBI:28838; formula C40H56O2, charge 0; SMILES CC1=C[C@H](O)CC(C)(C)[C@H]1/C=C/C(C)=C/C=C/C(C)=C/C=C/C=C(C)/C=C/C=C(C)/C=C/C1=C(C)C[C@@H](O)CC1(C)C
- oxidized [NADPH--hemoprotein reductase]: GENERIC:11965; reactive part FMN (CHEBI:58210)
- H2O [water]: CHEBI:15377; formula H2O, charge 0; SMILES O
- H(+) [hydron]: CHEBI:15378; formula H, charge 1; SMILES [H+]
Reaction SMILES (left to right): CC1=CCCC(C)(C)[C@H]1/C=C/C(C)=C/C=C/C(C)=C/C=C/C=C(C)/C=C/C=C(C)/C=C/C1=C(C)C[C@@H](O)CC1(C)C.CC1=C(C)C=C2C(=C1)NC1=C(NC(=O)NC1=O)N2C[C@H](O)[C@H](O)[C@H](O)COP(=O)([O-])[O-].O=O>>CC1=C[C@H](O)CC(C)(C)[C@H]1/C=C/C(C)=C/C=C/C(C)=C/C=C/C=C(C)/C=C/C=C(C)/C=C/C1=C(C)C[C@@H](O)CC1(C)C.CC1=C(C)C=C2C(=C1)/N=C1/C(=O)[N-]C(=O)N=C1N2C[C@H](O)[C@H](O)[C@H](O)COP(=O)([O-])[O-].[H]O[H].[H+]
Status: approved, chemically balanced.
Gene Ontology function: GO:0072374 carotene epsilon hydroxylase activity
Cross-references: MetaCyc RXN-5962; KEGG R07531

Enzymes curated in Swiss-Prot (1 proteins, 1 organisms):
- Arabidopsis thaliana (Mouse-ear cress): CYP97C1, Carotene epsilon-monooxygenase, chloroplastic (Q6TBX7)

Literature: PMID:14709673, PMID:28858245, PMID:8837513, PMID:26030746, PMID:21450689, PMID:19147649
